4-dimethylaminocinnamaldehyde
Homo sapiens, Comparative Toxicogenomics Database, MeSH C018523

4-dimethylaminocinnamaldehyde binds to protein:
- ALDH2 (PMID 10609638)

Interactions in context:
- [4-dimethylaminocinnamaldehyde co-treated with Adenosine Monophosphate] binds to ALDH1A1 protein (PMID 10609638)
- acetophenone inhibits the reaction [4-dimethylaminocinnamaldehyde binds to ALDH2 protein] (PMID 10609638)
- benzaldehyde inhibits the reaction [4-dimethylaminocinnamaldehyde binds to ALDH2 protein] (PMID 10609638)
- phenacyl bromide inhibits the reaction [4-dimethylaminocinnamaldehyde binds to ALDH2 protein] (PMID 10609638)
